50S ribosomal protein L35 (rpmI, b1717, UniProt P0A7Q1)

Organism: Escherichia coli K-12 MG1655
General function: translation

Gene Ontology
Function: cytosolic large ribosomal subunit; structural constituent of ribosome; translation